slc39a1 (ZFIN:ZDB-GENE-030131-9917)
Organism: Danio rerio
Type: Gene Ontology causal activity model

Annotated activities:
- slc39a1 acts causally upstream of or within zinc ion transport [sequence similarity: PMID 16500426]
- slc39a1 has zinc ion binding [direct assay: PMID 15683366]
- slc39a1 has zinc ion transmembrane transporter activity [sequence similarity: PMID 16500426]
Other statements:
- slc39a1 (located in plasma membrane) [direct assay: PMID 15683366]